Triple-negative breast cancer: is there a treatment on the horizon?
Triple-negative breast cancer: is there a treatment on the horizon?. Hui Yao, et al. Oncotarget. 2017 Jan 3;8(1):1913-1924. PMC5352107, F4

Microtubule stabilizers polymerize tubulin in the microtubule, thereby inhibiting cell division. Anthracyclines inhibit RNA synthesis by intercalating between base pairs of the DNA/RNA strand, thus preventing the replication of rapidly growing cancer cells. Platinums generate intra- and inter-strand double-stranded DNA crosslinks, preventing the formation of the replication fork and inhibiting cell division. PARP inhibitors prevent the repair of single-strand breaks that occur during cell cycle especially in BRCA-mutated cells. Angiogenesis inhibitors block the growth of new blood vessels by inhibiting VEGF. EGFR inhibitors bind to EGFR and turn off the uncontrolled growth of cancer cells with EGFR mutations. TK inhibitors block tumor growth through inhibiting intracellular tyrosine kinase activity. mTOR inhibitors suppress cancer cell growth and proliferation through targeting the PI3K/Akt/mTOR signaling pathway. Statins inhibit the conversion of HMG-CoA to mevalonate in the cholesterol biosynthesis pathway. The anti-cancer effects of statins may involve the inhibition of multiple signaling pathways important for the malignant phenotype of cancer cells. EGFR, epidermal growth factor receptor; HMG-CoA, 3-hydroxy-3-methylglutaryl-coenzyme A; mTOR, mammalian target of rapamycin; PARP, poly(ADP-ribose) polymerase; TK, tyrosine kinase.

Text mining of the figure suggests these Homo sapiens genes: EGFR, MTOR, ACSL4
